A KEGG ortholog group

This ortholog is phosphate-regulating neutral endopeptidase.
KEGG ortholog K08636
Symbol: PHEX
EC: 3.4.24.-

## Genes in model organisms
Homo sapiens (human): PHEX
Mus musculus (house mouse): Phex
Rattus norvegicus (rat): Phex
